Transport, extracellular in Homo sapiens (part 9 of 11)
Subsystem of Recon 2, a genome-scale metabolic model of Homo sapiens, version 2.04. It holds 1550 reactions and 255 genes.

- Bicarbonate [cytosol] + leukotriene F4 [extracellular space] + S-glutathionyl-ethacrynic-acid [cytosol] → Bicarbonate [extracellular space] + leukotriene F4 [cytosol] + S-glutathionyl-ethacrynic-acid [extracellular space]. Resistance-Nodulation-Cell Division (RND) TCDB:2.A.60.1.5, encoded by SLCO1B1. PMID 11076396, 14579113. Closed in the default model.
- Bicarbonate [cytosol] + mono(glucosyluronic acid)bilirubin(2-) [extracellular space] + S-glutathionyl-ethacrynic-acid [cytosol] → Bicarbonate [extracellular space] + mono(glucosyluronic acid)bilirubin(2-) [cytosol] + S-glutathionyl-ethacrynic-acid [extracellular space]. Resistance-Nodulation-Cell Division (RND) TCDB:2.A.60.1.5, encoded by SLCO1B1. PMID 11076396, 14579113. Closed in the default model.
- Bicarbonate [cytosol] + S-glutathionyl-ethacrynic-acid [cytosol] + prostaglandin A1(1-) [extracellular space] → Bicarbonate [extracellular space] + S-glutathionyl-ethacrynic-acid [extracellular space] + prostaglandin A1(1-) [cytosol]. Resistance-Nodulation-Cell Division (RND) TCDB:2.A.60.1.5, encoded by SLCO1B1. PMID 11076396, 14579113. Closed in the default model.
- Bicarbonate [cytosol] + S-glutathionyl-ethacrynic-acid [cytosol] + prostaglandin-a2 [extracellular space] → Bicarbonate [extracellular space] + S-glutathionyl-ethacrynic-acid [extracellular space] + prostaglandin-a2 [cytosol]. Resistance-Nodulation-Cell Division (RND) TCDB:2.A.60.1.5, encoded by SLCO1B1. PMID 11076396, 14579113. Closed in the default model.
- Bicarbonate [cytosol] + S-glutathionyl-ethacrynic-acid [cytosol] + prostaglandin-b1 [extracellular space] → Bicarbonate [extracellular space] + S-glutathionyl-ethacrynic-acid [extracellular space] + prostaglandin-b1 [cytosol]. Resistance-Nodulation-Cell Division (RND) TCDB:2.A.60.1.5, encoded by SLCO1B1. PMID 11076396, 14579113. Closed in the default model.
- Bicarbonate [cytosol] + S-glutathionyl-ethacrynic-acid [cytosol] + prostaglandin-b2 [extracellular space] → Bicarbonate [extracellular space] + S-glutathionyl-ethacrynic-acid [extracellular space] + prostaglandin-b2 [cytosol]. Resistance-Nodulation-Cell Division (RND) TCDB:2.A.60.1.5, encoded by SLCO1B1. PMID 11076396, 14579113. Closed in the default model.
- Bicarbonate [cytosol] + S-glutathionyl-ethacrynic-acid [cytosol] + prostaglandin C1(1-) [extracellular space] → Bicarbonate [extracellular space] + S-glutathionyl-ethacrynic-acid [extracellular space] + prostaglandin C1(1-) [cytosol]. Resistance-Nodulation-Cell Division (RND) TCDB:2.A.60.1.5, encoded by SLCO1B1. PMID 11076396, 14579113. Closed in the default model.
- Bicarbonate [cytosol] + S-glutathionyl-ethacrynic-acid [cytosol] + prostaglandin-c2 [extracellular space] → Bicarbonate [extracellular space] + S-glutathionyl-ethacrynic-acid [extracellular space] + prostaglandin-c2 [cytosol]. Resistance-Nodulation-Cell Division (RND) TCDB:2.A.60.1.5, encoded by SLCO1B1. PMID 11076396, 14579113. Closed in the default model.
- Bicarbonate [cytosol] + S-glutathionyl-ethacrynic-acid [cytosol] + prostaglandin-d1 [extracellular space] → Bicarbonate [extracellular space] + S-glutathionyl-ethacrynic-acid [extracellular space] + prostaglandin-d1 [cytosol]. Resistance-Nodulation-Cell Division (RND) TCDB:2.A.60.1.5, encoded by SLCO1B1. PMID 11076396, 14579113. Closed in the default model.
- Bicarbonate [cytosol] + prostaglandin D2(1-) [extracellular space] + S-glutathionyl-ethacrynic-acid [cytosol] → Bicarbonate [extracellular space] + prostaglandin D2(1-) [cytosol] + S-glutathionyl-ethacrynic-acid [extracellular space]. Resistance-Nodulation-Cell Division (RND) TCDB:2.A.60.1.5, encoded by SLCO1B1. PMID 11076396, 14579113. Closed in the default model.
- Bicarbonate [cytosol] + S-glutathionyl-ethacrynic-acid [cytosol] + prostaglandin-d3 [extracellular space] → Bicarbonate [extracellular space] + S-glutathionyl-ethacrynic-acid [extracellular space] + prostaglandin-d3 [cytosol]. Resistance-Nodulation-Cell Division (RND) TCDB:2.A.60.1.5, encoded by SLCO1B1. PMID 11076396, 14579113. Closed in the default model.
- Bicarbonate [cytosol] + S-glutathionyl-ethacrynic-acid [cytosol] + prostaglandin-e3 [extracellular space] → Bicarbonate [extracellular space] + S-glutathionyl-ethacrynic-acid [extracellular space] + prostaglandin-e3 [cytosol]. Resistance-Nodulation-Cell Division (RND) TCDB:2.A.60.1.5, encoded by SLCO1B1. PMID 11076396, 14579113. Closed in the default model.
- Bicarbonate [cytosol] + S-glutathionyl-ethacrynic-acid [cytosol] + prostaglandin-f1alpha [extracellular space] → Bicarbonate [extracellular space] + S-glutathionyl-ethacrynic-acid [extracellular space] + prostaglandin-f1alpha [cytosol]. Resistance-Nodulation-Cell Division (RND) TCDB:2.A.60.1.5, encoded by SLCO1B1. PMID 11076396, 14579113. Closed in the default model.
- Bicarbonate [cytosol] + prostaglandin F2alpha(1-) [extracellular space] + S-glutathionyl-ethacrynic-acid [cytosol] → Bicarbonate [extracellular space] + prostaglandin F2alpha(1-) [cytosol] + S-glutathionyl-ethacrynic-acid [extracellular space]. Resistance-Nodulation-Cell Division (RND) TCDB:2.A.60.1.5, encoded by SLCO1B1. PMID 11076396, 14579113. Closed in the default model.
- Bicarbonate [cytosol] + S-glutathionyl-ethacrynic-acid [cytosol] + prostaglandin-f2beta [extracellular space] → Bicarbonate [extracellular space] + S-glutathionyl-ethacrynic-acid [extracellular space] + prostaglandin-f2beta [cytosol]. Resistance-Nodulation-Cell Division (RND) TCDB:2.A.60.1.5, encoded by SLCO1B1. PMID 11076396, 14579113. Closed in the default model.
- Bicarbonate [cytosol] + S-glutathionyl-ethacrynic-acid [cytosol] + prostaglandin-g2 [extracellular space] → Bicarbonate [extracellular space] + S-glutathionyl-ethacrynic-acid [extracellular space] + prostaglandin-g2 [cytosol]. Resistance-Nodulation-Cell Division (RND) TCDB:2.A.60.1.5, encoded by SLCO1B1. PMID 11076396, 14579113. Closed in the default model.
- Bicarbonate [cytosol] + prostaglandin H2(1-) [extracellular space] + S-glutathionyl-ethacrynic-acid [cytosol] → Bicarbonate [extracellular space] + prostaglandin H2(1-) [cytosol] + S-glutathionyl-ethacrynic-acid [extracellular space]. Resistance-Nodulation-Cell Division (RND) TCDB:2.A.60.1.5, encoded by SLCO1B1. PMID 11076396, 14579113. Closed in the default model.
- Bicarbonate [cytosol] + prostaglandin I2(1-) [extracellular space] + S-glutathionyl-ethacrynic-acid [cytosol] → Bicarbonate [extracellular space] + prostaglandin I2(1-) [cytosol] + S-glutathionyl-ethacrynic-acid [extracellular space]. Resistance-Nodulation-Cell Division (RND) TCDB:2.A.60.1.5, encoded by SLCO1B1. PMID 11076396, 14579113. Closed in the default model.
- Bicarbonate [cytosol] + mono(glucosyluronic acid)bilirubin(2-) [extracellular space] + S-glutathionyl-2-4-dinitrobenzene [cytosol] → Bicarbonate [extracellular space] + mono(glucosyluronic acid)bilirubin(2-) [cytosol] + S-glutathionyl-2-4-dinitrobenzene [extracellular space]. Resistance-Nodulation-Cell Division (RND) TCDB:2.A.60.1.5, encoded by SLCO1B1. PMID 11076396, 14579113. Closed in the default model.
- Bicarbonate [cytosol] + 3beta-hydroxyandrost-5-en-17-one 3-sulfate(1-) [extracellular space] + S-glutathionyl-2-4-dinitrobenzene [cytosol] → Bicarbonate [extracellular space] + 3beta-hydroxyandrost-5-en-17-one 3-sulfate(1-) [cytosol] + S-glutathionyl-2-4-dinitrobenzene [extracellular space]. Resistance-Nodulation-Cell Division (RND) TCDB:2.A.60.1.5, encoded by SLCO1B1. PMID 11076396, 14579113. Closed in the default model.
- Bicarbonate [cytosol] + bis(beta-glucosyluronate)bilirubin [extracellular space] + S-glutathionyl-2-4-dinitrobenzene [cytosol] → Bicarbonate [extracellular space] + bis(beta-glucosyluronate)bilirubin [cytosol] + S-glutathionyl-2-4-dinitrobenzene [extracellular space]. Resistance-Nodulation-Cell Division (RND) TCDB:2.A.60.1.5, encoded by SLCO1B1. PMID 11076396, 14579113. Closed in the default model.
- Bicarbonate [cytosol] + Leukotriene D4 [extracellular space] + S-glutathionyl-2-4-dinitrobenzene [cytosol] → Bicarbonate [extracellular space] + Leukotriene D4 [cytosol] + S-glutathionyl-2-4-dinitrobenzene [extracellular space]. Resistance-Nodulation-Cell Division (RND) TCDB:2.A.60.1.5, encoded by SLCO1B1. PMID 11076396, 14579113. Closed in the default model.
- Bicarbonate [cytosol] + S-glutathionyl-2-4-dinitrobenzene [cytosol] + 20-hydroxy-arachidonate [extracellular space] → Bicarbonate [extracellular space] + S-glutathionyl-2-4-dinitrobenzene [extracellular space] + 20-hydroxy-arachidonate [cytosol]. Resistance-Nodulation-Cell Division (RND) TCDB:2.A.60.1.5, encoded by SLCO1B1. PMID 11076396, 14579113. Closed in the default model.
- Bicarbonate [cytosol] + S-glutathionyl-2-4-dinitrobenzene [cytosol] + thromboxane-b2 [extracellular space] → Bicarbonate [extracellular space] + S-glutathionyl-2-4-dinitrobenzene [extracellular space] + thromboxane-b2 [cytosol]. Resistance-Nodulation-Cell Division (RND) TCDB:2.A.60.1.5, encoded by SLCO1B1. PMID 11076396, 14579113. Closed in the default model.
- Bicarbonate [cytosol] + leukotriene A4(1-) [extracellular space] + S-glutathionyl-2-4-dinitrobenzene [cytosol] → Bicarbonate [extracellular space] + leukotriene A4(1-) [cytosol] + S-glutathionyl-2-4-dinitrobenzene [extracellular space]. Resistance-Nodulation-Cell Division (RND) TCDB:2.A.60.1.5, encoded by SLCO1B1. PMID 11076396, 14579113. Closed in the default model.
- Bicarbonate [cytosol] + leukotriene B4(1-) [extracellular space] + S-glutathionyl-2-4-dinitrobenzene [cytosol] → Bicarbonate [extracellular space] + leukotriene B4(1-) [cytosol] + S-glutathionyl-2-4-dinitrobenzene [extracellular space]. Resistance-Nodulation-Cell Division (RND) TCDB:2.A.60.1.5, encoded by SLCO1B1. PMID 11076396, 14579113. Closed in the default model.
- Bicarbonate [cytosol] + leukotriene E4(1-) [extracellular space] + S-glutathionyl-2-4-dinitrobenzene [cytosol] → Bicarbonate [extracellular space] + leukotriene E4(1-) [cytosol] + S-glutathionyl-2-4-dinitrobenzene [extracellular space]. Resistance-Nodulation-Cell Division (RND) TCDB:2.A.60.1.5, encoded by SLCO1B1. PMID 11076396, 14579113. Closed in the default model.
- Bicarbonate [cytosol] + leukotriene F4 [extracellular space] + S-glutathionyl-2-4-dinitrobenzene [cytosol] → Bicarbonate [extracellular space] + leukotriene F4 [cytosol] + S-glutathionyl-2-4-dinitrobenzene [extracellular space]. Resistance-Nodulation-Cell Division (RND) TCDB:2.A.60.1.5, encoded by SLCO1B1. PMID 11076396, 14579113. Closed in the default model.
- Bicarbonate [cytosol] + S-glutathionyl-2-4-dinitrobenzene [cytosol] + prostaglandin A1(1-) [extracellular space] → Bicarbonate [extracellular space] + S-glutathionyl-2-4-dinitrobenzene [extracellular space] + prostaglandin A1(1-) [cytosol]. Resistance-Nodulation-Cell Division (RND) TCDB:2.A.60.1.5, encoded by SLCO1B1. PMID 11076396, 14579113. Closed in the default model.
- Bicarbonate [cytosol] + S-glutathionyl-2-4-dinitrobenzene [cytosol] + prostaglandin-a2 [extracellular space] → Bicarbonate [extracellular space] + S-glutathionyl-2-4-dinitrobenzene [extracellular space] + prostaglandin-a2 [cytosol]. Resistance-Nodulation-Cell Division (RND) TCDB:2.A.60.1.5, encoded by SLCO1B1. PMID 11076396, 14579113. Closed in the default model.
- Bicarbonate [cytosol] + S-glutathionyl-2-4-dinitrobenzene [cytosol] + prostaglandin-b1 [extracellular space] → Bicarbonate [extracellular space] + S-glutathionyl-2-4-dinitrobenzene [extracellular space] + prostaglandin-b1 [cytosol]. Resistance-Nodulation-Cell Division (RND) TCDB:2.A.60.1.5, encoded by SLCO1B1. PMID 11076396, 14579113. Closed in the default model.
- Bicarbonate [cytosol] + S-glutathionyl-2-4-dinitrobenzene [cytosol] + prostaglandin-b2 [extracellular space] → Bicarbonate [extracellular space] + S-glutathionyl-2-4-dinitrobenzene [extracellular space] + prostaglandin-b2 [cytosol]. Resistance-Nodulation-Cell Division (RND) TCDB:2.A.60.1.5, encoded by SLCO1B1. PMID 11076396, 14579113. Closed in the default model.
- Bicarbonate [cytosol] + S-glutathionyl-2-4-dinitrobenzene [cytosol] + prostaglandin C1(1-) [extracellular space] → Bicarbonate [extracellular space] + S-glutathionyl-2-4-dinitrobenzene [extracellular space] + prostaglandin C1(1-) [cytosol]. Resistance-Nodulation-Cell Division (RND) TCDB:2.A.60.1.5, encoded by SLCO1B1. PMID 11076396, 14579113. Closed in the default model.
- Bicarbonate [cytosol] + S-glutathionyl-2-4-dinitrobenzene [cytosol] + prostaglandin-c2 [extracellular space] → Bicarbonate [extracellular space] + S-glutathionyl-2-4-dinitrobenzene [extracellular space] + prostaglandin-c2 [cytosol]. Resistance-Nodulation-Cell Division (RND) TCDB:2.A.60.1.5, encoded by SLCO1B1. PMID 11076396, 14579113. Closed in the default model.
- Bicarbonate [cytosol] + S-glutathionyl-2-4-dinitrobenzene [cytosol] + prostaglandin-d1 [extracellular space] → Bicarbonate [extracellular space] + S-glutathionyl-2-4-dinitrobenzene [extracellular space] + prostaglandin-d1 [cytosol]. Resistance-Nodulation-Cell Division (RND) TCDB:2.A.60.1.5, encoded by SLCO1B1. PMID 11076396, 14579113. Closed in the default model.
- Bicarbonate [cytosol] + prostaglandin D2(1-) [extracellular space] + S-glutathionyl-2-4-dinitrobenzene [cytosol] → Bicarbonate [extracellular space] + prostaglandin D2(1-) [cytosol] + S-glutathionyl-2-4-dinitrobenzene [extracellular space]. Resistance-Nodulation-Cell Division (RND) TCDB:2.A.60.1.5, encoded by SLCO1B1. PMID 11076396, 14579113. Closed in the default model.
- Bicarbonate [cytosol] + S-glutathionyl-2-4-dinitrobenzene [cytosol] + prostaglandin-d3 [extracellular space] → Bicarbonate [extracellular space] + S-glutathionyl-2-4-dinitrobenzene [extracellular space] + prostaglandin-d3 [cytosol]. Resistance-Nodulation-Cell Division (RND) TCDB:2.A.60.1.5, encoded by SLCO1B1. PMID 11076396, 14579113. Closed in the default model.
- Bicarbonate [cytosol] + S-glutathionyl-2-4-dinitrobenzene [cytosol] + prostaglandin-e3 [extracellular space] → Bicarbonate [extracellular space] + S-glutathionyl-2-4-dinitrobenzene [extracellular space] + prostaglandin-e3 [cytosol]. Resistance-Nodulation-Cell Division (RND) TCDB:2.A.60.1.5, encoded by SLCO1B1. PMID 11076396, 14579113. Closed in the default model.
- Bicarbonate [cytosol] + S-glutathionyl-2-4-dinitrobenzene [cytosol] + prostaglandin-f1alpha [extracellular space] → Bicarbonate [extracellular space] + S-glutathionyl-2-4-dinitrobenzene [extracellular space] + prostaglandin-f1alpha [cytosol]. Resistance-Nodulation-Cell Division (RND) TCDB:2.A.60.1.5, encoded by SLCO1B1. PMID 11076396, 14579113. Closed in the default model.
- Bicarbonate [cytosol] + prostaglandin F2alpha(1-) [extracellular space] + S-glutathionyl-2-4-dinitrobenzene [cytosol] → Bicarbonate [extracellular space] + prostaglandin F2alpha(1-) [cytosol] + S-glutathionyl-2-4-dinitrobenzene [extracellular space]. Resistance-Nodulation-Cell Division (RND) TCDB:2.A.60.1.5, encoded by SLCO1B1. PMID 11076396, 14579113. Closed in the default model.
- Bicarbonate [cytosol] + S-glutathionyl-2-4-dinitrobenzene [cytosol] + prostaglandin-f2beta [extracellular space] → Bicarbonate [extracellular space] + S-glutathionyl-2-4-dinitrobenzene [extracellular space] + prostaglandin-f2beta [cytosol]. Resistance-Nodulation-Cell Division (RND) TCDB:2.A.60.1.5, encoded by SLCO1B1. PMID 11076396, 14579113. Closed in the default model.
- Bicarbonate [cytosol] + S-glutathionyl-2-4-dinitrobenzene [cytosol] + prostaglandin-g2 [extracellular space] → Bicarbonate [extracellular space] + S-glutathionyl-2-4-dinitrobenzene [extracellular space] + prostaglandin-g2 [cytosol]. Resistance-Nodulation-Cell Division (RND) TCDB:2.A.60.1.5, encoded by SLCO1B1. PMID 11076396, 14579113. Closed in the default model.
- Bicarbonate [cytosol] + prostaglandin H2(1-) [extracellular space] + S-glutathionyl-2-4-dinitrobenzene [cytosol] → Bicarbonate [extracellular space] + prostaglandin H2(1-) [cytosol] + S-glutathionyl-2-4-dinitrobenzene [extracellular space]. Resistance-Nodulation-Cell Division (RND) TCDB:2.A.60.1.5, encoded by SLCO1B1. PMID 11076396, 14579113. Closed in the default model.
- Bicarbonate [cytosol] + prostaglandin I2(1-) [extracellular space] + S-glutathionyl-2-4-dinitrobenzene [cytosol] → Bicarbonate [extracellular space] + prostaglandin I2(1-) [cytosol] + S-glutathionyl-2-4-dinitrobenzene [extracellular space]. Resistance-Nodulation-Cell Division (RND) TCDB:2.A.60.1.5, encoded by SLCO1B1. PMID 11076396, 14579113. Closed in the default model.
- Digalactosylceramidesulfate [cytosol] ⇌ Digalactosylceramidesulfate [extracellular space]. digalsgalside hs transport, no gene assigned. PMID 8206147. unknown mechanism for transport - intracellular transport occurs, most details are unknown - see for example Varki glycobiology text or numerous reviews (PMID: 8206147) - extracellular transport is also made available since metabolites can get to outer plasma membrane NJ
- Deoxyinosine [extracellular space] ⇌ Deoxyinosine [cytosol]. deoxyinosine transport via diffusion, encoded by SLC29A2. PMID 10899995.
- H+ [extracellular space] + (R)-lactate [extracellular space] ⇌ H+ [cytosol] + (R)-lactate [cytosol]. D-lactate transport via proton symport, encoded by (SLC16A7) or (SLC16A8) or (SLC16A1) or (SLC16A3). PMID 10493836, 10510291, 11101640, 12739169, 7835905, 8476015, 9425115, 9508842, 9649795, 9786900, 9824713.
- demethylated antipyrine [extracellular space] ⇌ demethylated antipyrine [cytosol]. xenobiotic transport, no gene assigned. unknown mechanism, related cyp P450 metabolism reactions NJ
- 2,6 dimethylheptanoyl carnitine [cytosol] ⇌ 2,6 dimethylheptanoyl carnitine [extracellular space]. 2,6 dimethylheptanoyl carnitine transport, no gene assigned. PMID 9299016, 9819701. unknown mechanism for transport -see PMID 9299016, identifies 2,6-dimethylheptanoyl carnitine in the urine! NJ
- dopamine 3-O-sulfate [cytosol] → dopamine 3-O-sulfate [extracellular space]. Dopamine 3-0-sulfate transport (diffusion), no gene assigned. SAB excretion of dopamine sulfate
- 2-deoxy-D-ribose [extracellular space] ⇌ 2-deoxy-D-ribose [cytosol]. deoxyribose transport via diffusion, no gene assigned. PMID 9693094.
- Deoxyuridine [extracellular space] ⇌ Deoxyuridine [cytosol]. deoxyuridine transport via diffusion, encoded by SLC29A2. PMID 10899995.
- aflatoxin B1 exo-8,9-epoxide [extracellular space] ⇌ aflatoxin B1 exo-8,9-epoxide [cytosol]. xenobiotic transport, no gene assigned. unknown mechanism, related cyp P450 metabolism reactions NJ
- hydroxylated ebastine [extracellular space] ⇌ hydroxylated ebastine [cytosol]. xenobiotic transport, no gene assigned. unknown mechanism, related cyp P450 metabolism reactions NJ
- Ebastine c [extracellular space] ⇌ Ebastine c [cytosol]. xenobiotic transport, no gene assigned. unknown mechanism, related cyp P450 metabolism reactions NJ
- eicosatetranoic acid [extracellular space] ⇌ eicosatetranoic acid [cytosol]. fatty acid transport via diffusion, no gene assigned. PMID 11788354, 12864740.
- Estradiol c [extracellular space] ⇌ Estradiol c [cytosol]. estradiol transport, no gene assigned.
- H2O [cytosol] + ATP [cytosol] + 16-Glucuronide-estriol [cytosol] → ADP [cytosol] + H+ [cytosol] + phosphate [cytosol] + 16-Glucuronide-estriol [extracellular space]. glucuronidated compound transport, encoded by ABCC1. for MDR transport mechanism NJ
- H2O [cytosol] + ATP [cytosol] + estrone 3-glucosiduronic acid [cytosol] → ADP [cytosol] + H+ [cytosol] + phosphate [cytosol] + estrone 3-glucosiduronic acid [extracellular space]. ABC transporter, encoded by (ABCC3) or (ABCC3) or (ABCC3). PMID 11850532, 9738950, 9813153. for bile acid secretion into bile NJ
- 2 Sodium [extracellular space] + estrone 3-sulfate(1-) [extracellular space] → 2 Sodium [cytosol] + estrone 3-sulfate(1-) [cytosol]. estrone-3-sulfate transport via sodium cotransport, encoded by SLC10A1. PMID 12851823, 8132774. electrogenic uptake NJ
- ethanol [extracellular space] ⇌ ethanol [cytosol]. ethanol reversible transport, no gene assigned.
- Fe2+ [extracellular space] → Fe2+ [cytosol]. iron (II) transport, no gene assigned. PMID 12440707.
- H2O [cytosol] + Folate [extracellular space] ⇌ H2O [extracellular space] + Folate [cytosol]. folate transport via anion exchange, encoded by (SLC19A1) or (SLC19A1). PMID 11375437, 14770311.
- Folate [extracellular space] + hydroxide ion [cytosol] ⇌ Folate [cytosol] + hydroxide ion [extracellular space]. folate transport via anion exchange, no gene assigned.
- 5-Methyltetrahydrofolate [extracellular space] + hydroxide ion [cytosol] ⇌ 5-Methyltetrahydrofolate [cytosol] + hydroxide ion [extracellular space]. 5-methyltetrahydrofolate transport via anion exchange, no gene assigned.
- 5-Methyltetrahydrofolate [extracellular space] ⇌ 5-Methyltetrahydrofolate [cytosol]. 5-Methyltetrahydrofolate transport via receptor binding and protolysis, encoded by (FOLR1) or (FOLR1) or (FOLR1) or (FOLR1) or (FOLR3) or (FOLR1) or (FOLR1). PMID 15094208.
- H2O [cytosol] + 5-Methyltetrahydrofolate [extracellular space] ⇌ H2O [extracellular space] + 5-Methyltetrahydrofolate [cytosol]. 5-methyltetrahydrofolate transport via anion exchange, encoded by (SLC19A1) or (SLC19A1). PMID 11375437, 14770311.
- 5-Methyltetrahydrofolate [cytosol] → 5-Methyltetrahydrofolate [extracellular space]. transport of THF into the protal blood, no gene assigned. 5-methylfolate is found in the portal circulation, so this reaction was added as folate exit from the enterocytes. The transport is carrier proteen mediated, Na+ independant and electro-neutral.
- D-Fructose [extracellular space] ⇌ D-Fructose [cytosol]. D-fructose transport in via uniport, encoded by (SLC2A8) or (SLC2A2) or (SLC2A7) or (SLC2A5) or (SLC2A11). PMID 10821868, 10860996, 11583593, 11780753, 11882499, 12135767, 12750891, 15033637, 1634504, 1695905, 1701966, 2182619, 3399500, 8419132, 9770484.
- Sodium [extracellular space] + D-Fructose [extracellular space] ⇌ Sodium [cytosol] + D-Fructose [cytosol]. D-fructose transport  via sodium cotransport, encoded by SLC5A10 or SLC5A9. PMID 12748858, 15607332.
- III3Fuc-nLc6Cer [extracellular space] ⇌ III3Fuc-nLc6Cer [cytosol]. blood group intracellular transport, no gene assigned. unknown mechanism, however these blood groups need to make it to the extracellular surface of cells NJ
- Lea glycolipid [extracellular space] ⇌ Lea glycolipid [cytosol]. blood group intracellular transport, no gene assigned. unknown mechanism, however these blood groups need to make it to the extracellular surface of cells NJ
- (Gal)2 (GalNAc)1 (Glc)1 (GlcNAc)1 (LFuc)2 (Cer)1 [extracellular space] ⇌ (Gal)2 (GalNAc)1 (Glc)1 (GlcNAc)1 (LFuc)2 (Cer)1 [cytosol]. blood group intracellular transport, no gene assigned. unknown mechanism, however these blood groups need to make it to the extracellular surface of cells NJ
- IV3-a-NeuAc,III3-a-Fuc-nLc4Cer [extracellular space] ⇌ IV3-a-NeuAc,III3-a-Fuc-nLc4Cer [cytosol]. blood group intracellular transport, no gene assigned. unknown mechanism, however these blood groups need to make it to the extracellular surface of cells NJ
- IV3-a-Neu5Ac,III4-a-Fuc-Lc4Cer [extracellular space] ⇌ IV3-a-Neu5Ac,III4-a-Fuc-Lc4Cer [cytosol]. blood group intracellular transport, no gene assigned. unknown mechanism, however these blood groups need to make it to the extracellular surface of cells NJ
- Ley glycolipid [extracellular space] ⇌ Ley glycolipid [cytosol]. blood group intracellular transport, no gene assigned. unknown mechanism, however these blood groups need to make it to the extracellular surface of cells NJ
- V3Fuc,III3Fuc-nLc6Cer [extracellular space] ⇌ V3Fuc,III3Fuc-nLc6Cer [cytosol]. blood group intracellular transport, no gene assigned. unknown mechanism, however these blood groups need to make it to the extracellular surface of cells NJ
- (Gal)4 (Glc)1 (GlcNAc)3 (LFuc)3 (Cer)1 [extracellular space] ⇌ (Gal)4 (Glc)1 (GlcNAc)3 (LFuc)3 (Cer)1 [cytosol]. blood group intracellular transport, no gene assigned. unknown mechanism, however these blood groups need to make it to the extracellular surface of cells NJ
- (Gal)3 (Glc)1 (GlcNAc)2 (LFuc)3 (Cer)1 [extracellular space] ⇌ (Gal)3 (Glc)1 (GlcNAc)2 (LFuc)3 (Cer)1 [cytosol]. blood group intracellular transport, no gene assigned. unknown mechanism, however these blood groups need to make it to the extracellular surface of cells NJ
- Leb glycolipid [extracellular space] ⇌ Leb glycolipid [cytosol]. blood group intracellular transport, no gene assigned. unknown mechanism, however these blood groups need to make it to the extracellular surface of cells NJ
- Lacto-N-fucopentaosyl III ceramide [extracellular space] ⇌ Lacto-N-fucopentaosyl III ceramide [cytosol]. blood group intracellular transport, no gene assigned. unknown mechanism, however these blood groups need to make it to the extracellular surface of cells NJ
- (Gal)3 (Glc)1 (GlcNAc)1 (LFuc)2 (Cer)1 [extracellular space] ⇌ (Gal)3 (Glc)1 (GlcNAc)1 (LFuc)2 (Cer)1 [cytosol]. blood group intracellular transport, no gene assigned. unknown mechanism, however these blood groups need to make it to the extracellular surface of cells NJ
- fucosyl galactosylgloboside [cytosol] ⇌ fucosyl galactosylgloboside [extracellular space]. fucgalgbside hs transport, no gene assigned. PMID 8206147. unknown mechanism for transport - intracellular transport occurs, most details are unknown - see for example Varki glycobiology text or numerous reviews (PMID: 8206147) - extracellular transport is also made available since metabolites can get to outer plasma membrane NJ
- Gal-GlcNAc-Gal globoside [cytosol] ⇌ Gal-GlcNAc-Gal globoside [extracellular space]. galacglcgalgbside hs transport, no gene assigned. PMID 8206147. unknown mechanism for transport - intracellular transport occurs, most details are unknown - see for example Varki glycobiology text or numerous reviews (PMID: 8206147) - extracellular transport is also made available since metabolites can get to outer plasma membrane NJ
- (Gal)3 (Glc)1 (GlcNAc)1 (LFuc)1 (Cer)1 [extracellular space] ⇌ (Gal)3 (Glc)1 (GlcNAc)1 (LFuc)1 (Cer)1 [cytosol]. blood group intracellular transport, no gene assigned. unknown mechanism, however these blood groups need to make it to the extracellular surface of cells NJ
- (Gal)4 (Glc)1 (GlcNAc)2 (LFuc)1 (Cer)1 [extracellular space] ⇌ (Gal)4 (Glc)1 (GlcNAc)2 (LFuc)1 (Cer)1 [cytosol]. blood group intracellular transport, no gene assigned. unknown mechanism, however these blood groups need to make it to the extracellular surface of cells NJ
- (Gal)6 (Glc)1 (GlcNAc)3 (LFuc)2 (Cer)1 [extracellular space] ⇌ (Gal)6 (Glc)1 (GlcNAc)3 (LFuc)2 (Cer)1 [cytosol]. blood group intracellular transport, no gene assigned. unknown mechanism, however these blood groups need to make it to the extracellular surface of cells NJ
- Gal-Gal-Gal-Gal-Gal-Glc-Cer [cytosol] ⇌ Gal-Gal-Gal-Gal-Gal-Glc-Cer [extracellular space]. galgalgalthcrm hs transport, no gene assigned. PMID 8206147. unknown mechanism for transport - intracellular transport occurs, most details are unknown - see for example Varki glycobiology text or numerous reviews (PMID: 8206147) - extracellular transport is also made available since metabolites can get to outer plasma membrane NJ
- D-Galactose [extracellular space] ⇌ D-Galactose [cytosol]. galactose transport (uniport), encoded by (SLC2A8) or (SLC2A1) or (SLC2A3) or (SLC2A2) or (SLC2A10). PMID 10421229, 10821868, 10860996, 11247674, 11592815, 11882499, 12135767, 12750891, 1701966, 2182619, 3103217, 3170580, 3399500, 3839598, 7926364, 8504756, 9230074, 9770484.
- 2 H+ [extracellular space] + D-Galactose [extracellular space] ⇌ 2 H+ [cytosol] + D-Galactose [cytosol]. D-galactose transport  via proton symport, encoded by SLC5A1. PMID 11024018, 11034615, 12748858, 2490366, 8063771.
- Sodium [extracellular space] + D-Galactose [extracellular space] ⇌ Sodium [cytosol] + D-Galactose [cytosol]. galactose transport via sodium symport, encoded by SLC5A2 or SLC5A9 or SLC5A10. PMID 12748858, 15607332.
- D-Glucosamine [extracellular space] ⇌ D-Glucosamine [cytosol]. glucosamine transport (uniport), encoded by (SLC2A1) or (SLC2A4) or (SLC2A2). PMID 11882499, 12135767, 12750891, 1701966, 2182619, 2656669, 3103217, 3399500, 3839598, 7926364, 9770484.
- globoside [cytosol] ⇌ globoside [extracellular space]. globoside transport, no gene assigned. unknown mechanism for transport - not known if it is energy dependent or not, recycling and IC transport is important to get it to other areas of the cell (e.g. plasma membrane) - The goal of this transporter is to get globoside to the EC plasma membrane NJ
- GD1beta [cytosol] ⇌ GD1beta [extracellular space]. gd1b2 hs transport, no gene assigned. PMID 8206147. unknown mechanism for transport - intracellular transport occurs, most details are unknown - see for example Varki glycobiology text or numerous reviews (PMID: 8206147) - extracellular transport is also made available since metabolites can get to outer plasma membrane NJ
- GD1c [cytosol] ⇌ GD1c [extracellular space]. gd1c hs  transport, no gene assigned. PMID 8206147. unknown mechanism for transport - intracellular transport occurs, most details are unknown - see for example Varki glycobiology text or numerous reviews (PMID: 8206147) - extracellular transport is also made available since metabolites can get to outer plasma membrane NJ
- D-glucose [endoplasmic reticulum] → D-glucose [extracellular space]. glucose transport via membrane vesicle, no gene assigned. PMID 11882499.
- D-glucose [extracellular space] ⇌ D-glucose [cytosol]. glucose transport (uniport), encoded by (SLC2A11) or (SLC2A4) or (SLC2A9) or (SLC2A12) or (SLC2A1) or (SLC2A6) or (SLC2A8) or (SLC2A2) or (SLC2A7) or (SLC2A9) or (SLC2A14) or (SLC2A3) or (SLC2A10). PMID 10421229, 10821868, 10860667, 10860996, 10970791, 11247674, 11583593, 11592815, 11780753, 11832379, 11882499, 12135767, 12483288, 12504846, 12750891, 12914765, 14739288, 15033637, 1701966, 2182619, 2656669, 3103217, 3170580, 3399500, 3839598, 7926364, 8504756, 9230074, 9770484.
- 2 H+ [extracellular space] + D-glucose [extracellular space] ⇌ 2 H+ [cytosol] + D-glucose [cytosol]. D-glucose transport in via proton symport, encoded by SLC5A1. PMID 11024018, 11034615, 12748858, 2490366, 8063771.
- Sodium [extracellular space] + D-glucose [extracellular space] ⇌ Sodium [cytosol] + D-glucose [cytosol]. glucose transport via sodium symport, encoded by SLC5A11 or SLC5A3 or SLC5A2 or SLC5A10 or SLC5A12 or SLC5A9. PMID 11133510, 12436245, 12748858, 1372904, 1415574, 15546855, 7537337, 7789985, 8282810.
- D-glucose [cytosol] → D-glucose [extracellular space]. Transport of glucose into the portal blood, encoded by SLC2A2. PMID 17786952. GLUT-2 can also move to the apical surface and aid in glucose import into the cell under fully fed state (PMID: 17786952)
- H2O [cytosol] + ATP [cytosol] + 2 Sodium [extracellular space] + D-glucose [extracellular space] → ADP [cytosol] + H+ [cytosol] + phosphate [cytosol] + 2 Sodium [cytosol] + D-glucose [cytosol]. transport of D-glucose from extracellular space to cytosol of mucosal cells in small intestine, encoded by SLC5A1. PMID 20522896, 14642859, 17468205, 7730974. SGLT-1 can also transport sugars coupled with H+ instead of Na+, under conditions of decreased extra-cellular ph. However, the affinity for glucose decreases with H+ coupled transport. (PMID: 17468205). The transport system is energized by Na/K ATPase activity (PMID: 7730974, Journal of animal science (2001) volume 79, (E suppl) E59:E72). Reversible transport for SGLT-1 has been suggested in a 6-state model in PMCID: PMC3000923.
- 2 Sodium [extracellular space] + glycine betaine [extracellular space] ⇌ 2 Sodium [cytosol] + glycine betaine [cytosol]. Betaine transport (sodium symport) (2:1), encoded by SLC6A12. PMID 12719981.
- (S)-Glycerate [cytosol] → (S)-Glycerate [extracellular space]. L-glycerate export, no gene assigned. PMID 9604805.
- GP1c alpha [cytosol] ⇌ GP1c alpha [extracellular space]. gp1calpha hs transport, no gene assigned. PMID 8206147. unknown mechanism for transport - intracellular transport occurs, most details are unknown - see for example Varki glycobiology text or numerous reviews (PMID: 8206147) - extracellular transport is also made available since metabolites can get to outer plasma membrane NJ
- GP1c [cytosol] ⇌ GP1c [extracellular space]. gp1c hs transport, no gene assigned. PMID 8206147. unknown mechanism for transport - intracellular transport occurs, most details are unknown - see for example Varki glycobiology text or numerous reviews (PMID: 8206147) - extracellular transport is also made available since metabolites can get to outer plasma membrane NJ
- GQ1balpha [cytosol] ⇌ GQ1balpha [extracellular space]. gq1balpha hs transport, no gene assigned. PMID 8206147. unknown mechanism for transport - intracellular transport occurs, most details are unknown - see for example Varki glycobiology text or numerous reviews (PMID: 8206147) - extracellular transport is also made available since metabolites can get to outer plasma membrane NJ
- GQ1b [cytosol] ⇌ GQ1b [extracellular space]. gq1b hs transport, no gene assigned. PMID 8206147. unknown mechanism for transport - intracellular transport occurs, most details are unknown - see for example Varki glycobiology text or numerous reviews (PMID: 8206147) - extracellular transport is also made available since metabolites can get to outer plasma membrane NJ
- Guanosine [extracellular space] ⇌ Guanosine [cytosol]. guanosine facilated transport in cytosol, encoded by (SLC29A2) or (SLC29A1). PMID 10722669, 12838422.
- Sodium [extracellular space] + Guanosine [extracellular space] → Sodium [cytosol] + Guanosine [cytosol]. guanosine transport in via sodium symport, encoded by (SLC28A2) or (SLC28A3). PMID 12856181.
- GT1a [cytosol] ⇌ GT1a [extracellular space]. gt1a hs transport, no gene assigned. PMID 8206147. unknown mechanism for transport - intracellular transport occurs, most details are unknown - see for example Varki glycobiology text or numerous reviews (PMID: 8206147) - extracellular transport is also made available since metabolites can get to outer plasma membrane NJ
- Guanine [extracellular space] ⇌ Guanine [cytosol]. Guanine transport, encoded by SLC29A2. PMID 12006583, 12838422.
- Hydrogen peroxide [extracellular space] ⇌ Hydrogen peroxide [cytosol]. hydrogen peroxide transport via diffusion, no gene assigned. PMID 2989289.
- H2O [extracellular space] ⇌ H2O [cytosol]. H2O transport via diffusion, encoded by AQP1 or AQP4 or MIP or AQP2 or AQP5 or AQP8. PMID 11024018, 11034615, 12748858, 2490366, 8063771. renamed from H20t5 to H2Ot NCD
- umbelliferone [extracellular space] ⇌ umbelliferone [cytosol]. xenobiotic transport, no gene assigned. unknown mechanism, related cyp P450 metabolism reactions NJ
- 4,17 dihydroxy estradiol [cytosol] ⇌ 4,17 dihydroxy estradiol [extracellular space]. hydroxylated estrogen derivative transport, no gene assigned. unknown mechanism, hydroxylated (inactivated) estrogen derivative needs to be exported NJ
- cerotate [extracellular space] ⇌ cerotate [cytosol]. fatty acid transport via diffusion, no gene assigned. PMID 11788354, 12864740.
- 4-hydroxyphenylacetate [cytosol] ⇌ 4-hydroxyphenylacetate [extracellular space]. hydroxyphenylacetate transport via diffusion, no gene assigned. PMID 3753983.
- margarate [extracellular space] ⇌ margarate [cytosol]. fatty acid transport via diffusion, no gene assigned.
- heparan sulfate proteoglycan [Golgi apparatus] → heparan sulfate proteoglycan [extracellular space]. heparan sulfate transport, golgi to extracellular, no gene assigned.
- 6 alpha hydroxy taxol/ 6 alpha hydroxy paclitaxel [extracellular space] ⇌ 6 alpha hydroxy taxol/ 6 alpha hydroxy paclitaxel [cytosol]. xenobiotic transport, no gene assigned. unknown mechanism, related cyp P450 metabolism reactions NJ
- Hypoxanthine [extracellular space] ⇌ Hypoxanthine [cytosol]. Hypoxanthine transport, encoded by SLC29A2. PMID 12006583, 12838422.
- Inosine [extracellular space] ⇌ Inosine [cytosol]. Inosine transport (diffusion), encoded by (SLC29A2) or (SLC29A1). PMID 10722669, 12838422.
- Sodium [extracellular space] + Inosine [extracellular space] → Sodium [cytosol] + Inosine [cytosol]. inosine transport in via sodium symport, encoded by (SLC28A2) or (SLC28A3). PMID 12856181.
- H+ [extracellular space] + myo-inositol [extracellular space] ⇌ H+ [cytosol] + myo-inositol [cytosol]. inositol transport in via proton symport, encoded by SLC2A13. PMID 11500374, 12750891.
- Sodium [extracellular space] + myo-inositol [extracellular space] ⇌ Sodium [cytosol] + myo-inositol [cytosol]. inositol transport via sodium symport, encoded by SLC5A3. PMID 12748858, 1372904, 15546855, 7537337, 7789985.
- 2 Sodium [extracellular space] + myo-inositol [extracellular space] ⇌ 2 Sodium [cytosol] + myo-inositol [cytosol]. inositol transport via sodium symport, encoded by SLC5A11. PMID 12039040, 12133831.
- keratan sulfate II (core 2-linked) [Golgi apparatus] → keratan sulfate II (core 2-linked) [extracellular space]. keratan sulfate II (core2) transport, golgi to extracellular, no gene assigned.
- keratan sulfate II (core 4-linked) [Golgi apparatus] → keratan sulfate II (core 4-linked) [extracellular space]. keratan sulfate II (core4) transport, golgi to extracellular, no gene assigned.
- keratan sulfate I [Golgi apparatus] → keratan sulfate I [extracellular space]. keratan sulfate I transport, golgi to extracellular, no gene assigned.
- Lactose [Golgi apparatus] → Lactose [extracellular space]. lactose transport from Golgi to extracellular (via vesicle), no gene assigned. this reaciton is only found in lactating mammary cells NCD